Pathway figure: Curcumin Blocks High Glucose-Induced Podocyte Injury via RIPK3-Dependent Pathway
Paper: Curcumin Blocks High Glucose-Induced Podocyte Injury via RIPK3-Dependent Pathway. Hyunsoo Chung, et al. Front Cell Dev Biol. 2022;10:800574. PMC9189280, F7
Candidate Homo sapiens genes, from OCR of the figure and alias matching: RIPK3, MLKL, RIPK1

Caption: Diagram of curcumin suppressing intracellular ROS and RIPK3 expression in high glucose-treated podocytes. Schematic representation of the possible signaling pathway leading to podocytopathy by high glucose. We suggest that the elevated hyperglycemia condition can induce the intracellular ROS generation and increase RIPK3 expression, resulting in podocytopathy through inflammatory response and fibrosis. Curcumin administration protects against podocyte injury by inhibiting ROS generation and downregulating RIPK3. Due to a cross-stimulating relationship between the two, the reduced level of each further contributes to the suppression effect of curcumin on intracellular ROS and RIPK3 expression. RIPK3 inhibition prevents necroptosis of podocytes since it prevents phosphorylation and aggregation of MLKL to proceed the final stage of necroptosis. Cas-8, caspase-8; Cas-3, caspase-3; MLKL, mixed lineage kinase domain-like protein.
